Thermodynamics of the reactions of glucosamine-6-phosphate isomerase (EC 5.3.1.10), NIST TECRDB

D-glucosamine 6-phosphate(aq) + H2O(l) = D-fructose 6-phosphate(aq) + ammonia(aq)
  Leloir L.F.; Cardini C.E.; Biochim. Biophys. Acta; 20 33 (1956). Buffer: Tris (0.4 mol dm-3).
  - K' 0.15, T 310.15 K, pH 8.4, rating B
D-glucosamine 6-phosphate(aq) + H2O(l) = D-fructose 6-phosphate(aq) + ammonia(aq)
  Benson R.L.; Friedman S.; J. Biol. Chem.; 245 2219 (1970). Method: spectrophotometry. Buffer: Tris (0.050 mol dm-3) + HCl.
  - K' 0.15, T 310.15 K, pH 8.5, rating B